Type: chemical
Organism: Homo sapiens

Targets:
[this chemical] down-regulates MTOR by chemical inhibition. Other
[this chemical] down-regulates PI3K (complex) by chemical inhibition. Other
[this chemical] down-regulates PIK3CA by chemical inhibition. Other
[this chemical] down-regulates PIK3CB by chemical inhibition. Other
[this chemical] down-regulates PIK3CD by chemical inhibition. Other
[this chemical] down-regulates PIK3CG by chemical inhibition. Other

Regulator: GSK1059615
Identifier: CHEBI:71955